Relations of Homo sapiens B3GALNT1 in HumanCyc, through Pathway Commons
Pathway Commons derived these pairs by rule from the database's reactions. Any PMIDs belong to those reactions, and may not test the pair.

B3GALNT1 catalyses a step that follows the step catalysed by GALE [PMID 10993897, 12023287, 15175331].
B3GALNT1 catalyses a step that precedes the step catalysed by NME1 [PMID 9924799, 10993897, 12023287]; NME2 [PMID 9924799, 10993897, 12023287]; NME2P1 [PMID 10993897, 12023287]; NME3 [PMID 10993897, 12023287]; NME4 [PMID 9098850, 10993897, 12023287]; NME5 [PMID 10993897, 12023287]; NME6 [PMID 10993897, 12023287]; NME7 [PMID 10993897, 12023287]; RRM1 [PMID 10993897, 12023287, 16376858]; RRM2 [PMID 10993897, 12023287, 16376858]; RRM2B [PMID 10993897, 12023287].